Organism: Homo sapiens

Complexes listed under this subunit:
[this subunit] x2 [PDB; PDB:1sl6, PDB:1k9j, PDB:1xar, PDB:9g6w]

Subunit: CLEC4M